Complex: SNARE complex (Stx2, Snap25, Vamp2, Syt1)
Species: Rattus norvegicus
Database: CORUM
Description: SNARE (N-ethylmaleimide-sensitive factor attachment protein receptor) complexes are responsible for membrane fusion in the secretory pathway.
Functions: vesicle fusion; synaptic vesicle transport; synaptic vesicle exocytosis
Cell line: brain
Purification: far western blotting
Reference: PMID 15975093

Subunits (4):
- Syt1 (synaptotagmin 1): Synaptotagmin-1
- Stx2 (syntaxin 2): Syntaxin-2 
- Vamp2 (vesicle-associated membrane protein 2): Vesicle-associated membrane protein 2
- Snap25 (synaptosome associated protein 25): Synaptosomal-associated protein 25
